Pathway figure: Biosynthesis of rhamnolipids, highlighting the proposed contributions of de novo fatty acid biosynthesis and Beta-oxidation to the fatty acids incorporated into rhamnolipids
Paper: Fatty Acid Cosubstrates Provide β-Oxidation Precursors for Rhamnolipid Biosynthesis in Pseudomonas aeruginosa, as Evidenced by Isotope Tracing and Gene Expression Assays. Lin Zhang, et al. Appl Environ Microbiol. 2012 Dec;78(24):8611-8622. PMC3502905, F1

Caption: Biosynthesis of rhamnolipids, highlighting the proposed contributions of de novo fatty acid biosynthesis and β-oxidation to the fatty acids incorporated into rhamnolipids. (A) Normally, in de novo fatty acid biosynthesis, the initial four-carbon β-ketoacyl-ACP is formed from the condensation of acetyl-CoA and malonyl-ACP. This reaction is catalyzed by FabH. Thereafter, the fatty acid is elongated in a cyclic fashion, each cycle adding two carbons [R(n+2), R(n+4), R(n+6), etc.], by the condensation of acyl-ACP (shown as Rn acyl-ACP) with malonyl-ACP [intermediates shown as R(n+2)]. We propose that when a fatty acid is added as a cosubstrate, the β-ketoacyl-ACP can also be formed from a bypass route linking the β-oxidation pathway with the de novo fatty acid pathway, likely catalyzed by a FabH-like enzyme. Specifically, the acyl-CoA β-oxidation intermediate, in particular the C8-acyl-CoA, condenses with malonyl-ACP to form the C10-β-ketoacyl-ACP, which is then recruited by RhlA to form HAA. The dashed arrow indicates the proposed bypass route for recruiting fatty acids from β-oxidation for rhamnolipid biosynthesis. (B) Structures of HAA, monorhamnolipid, and dirhamnolipid.
